Chromium Compounds
Carassius auratus, Comparative Toxicogenomics Database, MeSH D017608

Chromium Compounds results in decreased activity of protein:
- CAT (PMID 19395069)
